UDP-2,4-bis(acetylamino)-2,4,6-trideoxy-beta-L-altropyranose (cpd22800) in ModelSEED biochemistry

formula C19H28N4O16P2, charge -2, mass 632.0; SMILES CC(=O)N[C@@H]1[C@H](O)[C@@H](NC(C)=O)[C@@H](OP(=O)([O-])OP(=O)([O-])OC[C@H]2O[C@@H](n3ccc(=O)[nH]c3=O)[C@H](O)[C@@H]2O)O[C@H]1C; InChIKey KCAODEOZHCZEBC-SXTUWYCGSA-L

Synonyms: UDP-2,4-bis(acetoamido)-2,4,6-trideoxy-beta-L-altropyranose; UDP-2,4-diacetamido-2,4,6-trideoxy-beta-L-altropyranose; xxx-UDP-2,4-diacetamido-2,4,6-trideoxy-beta-L-gulopyranose

MetaCyc CPD-10752

Formed in:
- Acetyl-CoA + UDP-4-amino-4,6-dideoxy-N-acetyl-beta-L-altrosamine <=> CoA + H+ + UDP-2,4-bis(acetylamino)-2,4,6-trideoxy-beta-L-altropyranose (rxn20797, EC 2.3.1.202)
Consumed in:
- H2O + UDP-2,4-bis(acetylamino)-2,4,6-trideoxy-beta-L-altropyranose => UDP + H+ + 2,4-bis(acetylamino)-2,4,6-trideoxy-beta-L-altropyranose (rxn20798, EC 3.6.1.57)